Organism: Clostridium kluyveri (strain NBRC 12016)

Sub-pathway: CoA from (R)-pantothenate
Step 1 of 5: Type III pantothenate kinase, gene coaX (CKR_0143), UniProt B9DY69, EC 2.7.1.33
  (R)-pantothenate + ATP = (R)-4'-phosphopantothenate + ADP + H(+) [RHEA:16373]
  Cofactors: NH4(+), K(+)
  Location: Cytoplasm
  Function: Catalyzes the phosphorylation of pantothenate (Pan), the first step in CoA biosynthesis.
  Evidence for the pathway: by sequence model
Step 4 of 5: Phosphopantetheine adenylyltransferase, gene coaD (CKR_1282), UniProt B9E1F8, EC 2.7.7.3
  (R)-4'-phosphopantetheine + ATP + H(+) = 3'-dephospho-CoA + diphosphate [RHEA:19801]
  Cofactors: Mg(2+)
  Location: Cytoplasm
  Function: Reversibly transfers an adenylyl group from ATP to 4'-phosphopantetheine, yielding dephospho-CoA (dPCoA) and pyrophosphate.
  Evidence for the pathway: by sequence model

Pathway: coenzyme A biosynthesis (cofactor biosynthesis) in Clostridium kluyveri (strain NBRC 12016).
